Class: enzyme

Ligands:
- BIIB021 (inhibitor, inhibition, selective; pIC50 8.0; human)
- BMS pyrazole inhibitor 7f (inhibitor, inhibition, selective; pIC50 7.4; human; PMID 19419866)
- MS023 (inhibitor, inhibition, family selective; pKi 7.6; human)
- MS049 (inhibitor, inhibition, selective; pIC50 7.5; human; PMID 27584694)
- MS049 (inhibitor, inhibition, selective; pKd 7.0; human; PMID 27584694)
- SGC2085 (inhibitor, inhibition, selective; pIC50 7.3; human; PMID 27390919)
- compound 17f [PMID: 19632837] (inhibitor, inhibition, selective; pIC50 7.2; human; PMID 19632837)
- compound 43 [PMID: 34781683] (inhibitor, inhibition; pIC50 5.4; human; PMID 34781683)
- iCARM1 (inhibitor, inhibition; pIC50 4.9; human; PMID 38713486)
- iCARM1 (inhibitor, inhibition; pKi 6.2; human; PMID 38713486)

Target: coactivator associated arginine methyltransferase 1
Family: Protein arginine N-methyltransferases
Genes: human CARM1; mouse Carm1; rat Carm1